Type: protein
Organism: Homo sapiens

Curated causal relations that act on it:
- ITCH (E3 ubiquitin-protein ligase Itchy homolog) down-regulates the activity of [this protein] by ubiquitination.
  Evidence (PMID 17110928; Homo sapiens, HEK-293 cell): Ubiquitination of TRPV4 is dramatically increased by the HECT (homologous to E6-AP carboxyl terminus)-family ubiquitin ligase AIP4 without inducing degradation of this channel. Instead, AIP4 promotes the endocytosis of TRPV4 and decreases its amount at the plasma membrane.

Regulated entity: TRPC4
Identifier: Q9UBN4
Protein name: Short transient receptor potential channel 4